Xylan degradation in Xylanibacter ruminicola (Prevotella ruminicola)

Class: Glycan degradation

Member: Endo-1,4-beta-xylanase A, gene xynA, UniProt P48789, EC 3.2.1.8
  Endohydrolysis of (1->4)-beta-D-xylosidic linkages in xylans.
